# RAC-alpha serine/threonine-protein kinase (gene AKT1, UniProt Q01314, BMDBP00917)

Organism: Bos taurus
Type: enzyme
EC: 2.7.11.1
General function: Involved in ATP binding
Specific function: AKT1 is one of 3 closely related serine/threonine-protein kinases (AKT1, AKT2 and AKT3) called the AKT kinase, and which regulate many processes including metabolism, proliferation, cell survival, growth and angiogenesis. This is mediated through serine and/or threonine phosphorylation of a range of downstream substrates. Over 100 substrate candidates have been reported so far, but for most of them, no isoform specificity has been reported. AKT is responsible of the regulation of glucose uptake by mediating insulin-induced translocation of the SLC2A4/GLUT4 glucose transporter to the cell surface. Phosphorylation of PTPN1 at 'Ser-50' negatively modulates its phosphatase activity preventing dephosphorylation of the insulin receptor and the attenuation of insulin signaling. Phosphorylation of TBC1D4 triggers the binding of this effector to inhibitory 14-3-3 proteins, which is required for insulin-stimulated glucose transport. AKT regulates also the storage of glucose in the form of glycogen by phosphorylating GSK3A at 'Ser-21' and GSK3B at 'Ser-9', resulting in inhibition of its kinase activity. Phosphorylation of GSK3 isoforms by AKT is also thought to be one mechanism by which cell proliferation is driven. AKT regulates also cell survival via the phosphorylation of MAP3K5 (apoptosis signal-related kinase). Phosphorylation of 'Ser-83' decreases MAP3K5 kinase activity stimulated by oxidative stress and thereby prevents apoptosis. AKT mediates insulin-stimulated protein synthesis by phosphorylating TSC2 at 'Ser-939' and 'Thr-1462', thereby activating mTORC1 signaling and leading to both phosphorylation of 4E-BP1 and in activation of RPS6KB1. AKT is involved in the phosphorylation of members of the FOXO factors (Forkhead family of transcription factors), leading to binding of 14-3-3 proteins and cytoplasmic localization. In particular, FOXO1 is phosphorylated at 'Thr-24', 'Ser-256' and 'Ser-319'. FOXO3 and FOXO4 are phosphorylated on equivalent sites. AKT has an important role in the regulation of NF-kappa-B-dependent gene transcription and positively regulates the activity of CREB1 (cyclic AMP (cAMP)-response element binding protein). The phosphorylation of CREB1 induces the binding of accessory proteins that are necessary for the transcription of pro-survival genes such as BCL2 and MCL1. AKT phosphorylates 'Ser-454' on ATP citrate lyase (ACLY), thereby potentially regulating ACLY activity and fatty acid synthesis. Activates the 3B isoform of cyclic nucleotide phosphodiesterase (PDE3B) via phosphorylation of 'Ser-273', resulting in reduced cyclic AMP levels and inhibition of lipolysis. Phosphorylates PIKFYVE on 'Ser-318', which results in increased PI(3)P-5 activity. The Rho GTPase-activating protein DLC1 is another substrate and its phosphorylation is implicated in the regulation cell proliferation and cell growth. AKT plays a role as key modulator of the AKT-mTOR signaling pathway controlling the tempo of the process of newborn neurons integration during adult neurogenesis, including correct neuron positioning, dendritic development and synapse formation. Signals downstream of phosphatidylinositol 3-kinase (PI(3)K) to mediate the effects of various growth factors such as platelet-derived growth factor (PDGF), epidermal growth factor (EGF), insulin and insulin-like growth factor I (IGF-I). AKT mediates the antiapoptotic effects of IGF-I. Essential for the SPATA13-mediated regulation of cell migration and adhesion assembly and disassembly. May be involved in the regulation of the placental development. Phosphorylates STK4/MST1 at 'Thr-120' and 'Thr-387' leading to inhibition of its: kinase activity, nuclear translocation, autophosphorylation and ability to phosphorylate FOXO3. Phosphorylates STK3/MST2 at 'Thr-117' and 'Thr-384' leading to inhibition of its: cleavage, kinase activity, autophosphorylation at Thr-180, binding to RASSF1 and nuclear translocation. Phosphorylates SRPK2 and enhances its kinase activity towards SRSF2 and ACIN1 and promotes its nuclear translocation. nuclear translocation. Phosphorylates RAF1 at 'Ser-259' and negatively regulates its activity. Phosphorylation of BAD stimulates its pro-apoptotic activity (By similarity). Phosphorylates KAT6A at 'Thr-369' and this phosphorylation inhibits the interaction of KAT6A with PML and negatively regulates its acetylation activity towards p53/TP53 (By similarity).; FUNCTION: AKT1-specific substrates have been recently identified, including palladin (PALLD), which phosphorylation modulates cytoskeletal organization and cell motility; prohibitin (PHB), playing an important role in cell metabolism and proliferation; and CDKN1A, for which phosphorylation at 'Thr-145' induces its release from CDK2 and cytoplasmic relocalization. These recent findings indicate that the AKT1 isoform has a more specific role in cell motility and proliferation. Phosphorylates CLK2 thereby controlling cell survival to ionizing radiation. Phosphorylates SRPK2 and enhances its kinase activity towards SRSF2 and ACIN1 and promotes its nuclear translocation (By similarity).

## Reactions
Inhibitor of nuclear factor kappa-B kinase subunit alpha + Inhibitor of nuclear factor kappa-B kinase subunit beta => Inhibitor of nuclear factor kappa-B kinase subunit alpha + Inhibitor of nuclear factor kappa-B kinase subunit beta + Hydrogen phosphate

## Associated metabolites
D-Glucose; ADP